GlrR regulon
Escherichia coli K-12 MG1655, RegulonDB 14.5

GlrR is the response regulator of the two-component GlrKR signal transduction system, and it has extensive homology to the NtrC family of activators GlrR contains a σ54 interaction domain which binds to a DNA region located more than 100bp upstream of glmY. Transcription of a glmY-lacZ fusion from the σ54 promoter is abolished in a GlrR null strain. Purified GlrR can be phosphorylated in vitro by the cognate histidine kinase GlrK as well as by the non-cognate histidine kinases UhpB, RstB, and BaeS . GlrR: "glmY-regulating response regulator".

Encoded by: glrR
Also called: QseF; YfhA; GlrR; GlrR response regulator
Active forms: DNA-binding transcriptional activator GlrR-phosphorylated
Regulator type: transcription factor
Targets: 6 genes (6 activated, 0 repressed, 0 both)
Sequences: binding site in capitals, flanks in lower case

Regulated transcription units and genes:
- glmY (promoter glmYp1, sigma54): glmY, small regulatory RNA GlmY
    activator when phosphorylated, site agcttttttgTGTCTGTAAATCACGACAatgggtggtt at -221.5 from the transcription start; confirmed evidence (a person inferred or reviewed a computer inference of sequence function based on similarity to a consensus sequence.; binding of purified proteins; site mutation; gene expression analysis). PMID 19843219
    activator when phosphorylated, site tggtttgccgTGTCGCTTTCTGGCGACActtaactcat at -188.5 from the transcription start; confirmed evidence (a person inferred or reviewed a computer inference of sequence function based on similarity to a consensus sequence.; binding of purified proteins; site mutation; gene expression analysis; high-throughput dna affinity purification (dap) sequencing). PMID 19843219, 34824476
    activator when phosphorylated, site tatcttaagtTGTCTCTTTTTAGCGACAcagtggctga at -125.5 from the transcription start; confirmed evidence (a person inferred or reviewed a computer inference of sequence function based on similarity to a consensus sequence.; binding of purified proteins; site mutation; gene expression analysis). PMID 19843219
- rseD-rpoE-rseABC (promoter rseDp2, sigma70): rseD, rpoE leader peptide; rpoE, RNA polymerase sigma factor RpoE; rseA, anti-sigma-E factor RseA; rseB, anti-sigma factor stabilizing protein RseB; rseC, regulatory protein RseC
    activator when phosphorylated, site gtcacatgaaTGTTCAGGGAGAGTATTCATtttctttgtt at -90.5 from the transcription start; strong evidence (a person inferred or reviewed a computer inference of sequence function based on similarity to a consensus sequence.; binding of purified proteins; gene expression analysis). PMID 27629414
    activator when phosphorylated, site tcattttcttTGTTTAATTTACTAAACAtggtttggtc at -65.5 from the transcription start; strong evidence (a person inferred or reviewed a computer inference of sequence function based on similarity to a consensus sequence.; binding of purified proteins; gene expression analysis). PMID 27629414
    activator when phosphorylated, site gcatagcatcATGTTGTGCGGATAAACAcctgctattt at -26.5 from the transcription start; strong evidence (a person inferred or reviewed a computer inference of sequence function based on similarity to a consensus sequence.; binding of purified proteins; gene expression analysis). PMID 27629414
- rseD-rpoE-rseABC (promoter rseDp1, sigma54): rseD, rpoE leader peptide; rpoE, RNA polymerase sigma factor RpoE; rseA, anti-sigma-E factor RseA; rseB, anti-sigma factor stabilizing protein RseB; rseC, regulatory protein RseC
    activator when phosphorylated, site gcatagcatcATGTTGTGCGGATAAACAcctgctattt at -26.5 from the transcription start; strong evidence (a person inferred or reviewed a computer inference of sequence function based on similarity to a consensus sequence.; binding of purified proteins; gene expression analysis). PMID 27629414
    activator when phosphorylated, site tcattttcttTGTTTAATTTACTAAACAtggtttggtc at -65.5 from the transcription start; strong evidence (a person inferred or reviewed a computer inference of sequence function based on similarity to a consensus sequence.; binding of purified proteins; gene expression analysis). PMID 27629414
    activator when phosphorylated, site gtcacatgaaTGTTCAGGGAGAGTATTCATtttctttgtt at -90.5 from the transcription start; strong evidence (a person inferred or reviewed a computer inference of sequence function based on similarity to a consensus sequence.; binding of purified proteins; gene expression analysis). PMID 27629414
